pralidoxime
Sus scrofa domesticus, Comparative Toxicogenomics Database, MeSH C028797

Interactions in context:
- pralidoxime inhibits the reaction [Dimethoate results in decreased activity of ACHE protein] (PMID 19917271)
- pralidoxime inhibits the reaction [Obidoxime Chloride results in decreased activity of ACHE protein] (PMID 19917271)
